Relations of Homo sapiens PSD in Comparative Toxicogenomics Database, through Pathway Commons
This database curates links between chemicals and genes. Its gene-to-gene pairs are inferred by rule, often only because both genes are linked to the same chemical, so the cited papers may not show a direct effect.

PSD has its expression controlled by TGFB1 [PMID 30165855].
PSD is affected by 17beta-estradiol [PMID 30165855]; 2,2',5,5'-tetrachlorobiphenyl [PMID 36804509]; FR900359 [PMID 37730182]; N(alpha)-methyl-L-tryptophan [PMID 31054353]; Resveratrol [PMID 23557933]; acetylsalicylic acid [PMID 11906190]; aflatoxin B1 [PMID 30157460]; benzo[a]pyrene [PMID 21839799, 27901495, 30157460, 32234424]; copper(II) sulfate [PMID 19549813]; diazinon [PMID 22964155]; doxorubicin [PMID 29803840]; folic acid [PMID 21867686]; lead(0) [PMID 28903495]; sodium arsenite [PMID 28589171]; triclosan [PMID 30510588].